A KEGG ortholog group

Functional classification:
KEGG Orthology (KO) > Brite Hierarchies > Protein families: metabolism > Lipopolysaccharide biosynthesis proteins
Lipopolysaccharide biosynthesis proteins > Lipid A

The ortholog described above: lipid A galacturonosyltransferase RgtD
KEGG ortholog K24662
Symbol: rgtD
EC: 2.4.1.-

Cross-references:
COG: COG1807
CAZy: GT83

References:
Brown DB et al. Characterization of galacturonosyl transferase genes rgtA, rgtB, rgtC, rgtD, and rgtE responsible for lipopolysaccharide synthesis in nitrogen-fixing endosymbiont Rhizobium leguminosarum: lipopolysaccharide core and lipid galacturonosyl residues confer membrane stability. J Biol Chem 287:935-49 (2012) doi:10.1074/jbc.M111.311571
